SNARE complex (Snap25, Vamp3, Vamp2, Napa, Stx12)
Organism: Rattus norvegicus
Source: CORUM 5.0

Subunits:
Napa
Snap25
Stx12
Vamp2
Vamp3